MetaCyc pathway: indole-3-acetate biosynthesis V (bacteria and fungi)

1 reaction in ModelSEED biochemistry, ordered through shared intermediates.

1. rxn02219 | 3-Indoleacetonitrile aminohydrolase | 2 H2O + 3-Indoleacetonitrile => NH3 + Indoleacetate | EC 3.5.5.1

Classes: Auxin Biosynthesis; Glucosinolate Activation; Nitrogen Containing Glucoside Degradation; Activation; Nitrogen Containing Secondary Compound Degradation; Activation/Inactivation/Interconversion; Plant Hormone Biosynthesis; Hormone Biosynthesis; Secondary Metabolite Degradation; Degradation/Utilization/Assimilation

Contained in: indole-3-acetate biosynthesis II; indole glucosinolate activation (herbivore attack)